Gluconeogenesis in Neisseria gonorrhoeae (strain NCCP11945)

Class: Carbohydrate biosynthesis

Member: Fructose-1,6-bisphosphatase class 1, gene fbp (NGK_0944), UniProt B4RLD4, EC 3.1.3.11
  beta-D-fructose 1,6-bisphosphate + H2O = beta-D-fructose 6-phosphate + phosphate [RHEA:11064]
  Cofactors: Mg(2+)
  Location: Cytoplasm
  Evidence for the pathway: by sequence model
